Pathway figure: WNT/Beta-catenin, TGFB1, PI3K-AKT, SMAD, and PPARG pathways
Paper: Multiple Targets of the Canonical WNT/β-Catenin Signaling in Cancers. Yves Lecarpentier, et al. Front Oncol. 2019;9:1248. PMC6876670, F3
Possible Homo sapiens genes, matched automatically to the figure's text: DKK1, LRP6, LRP5, PTEN, APC, CTNNB1, CCND1

Caption: WNT/β-catenin, TGF-β1, PI3K-AKT, SMAD, and PPARγ pathways. “On state” canonical WNT: In the presence of WNT ligands, the WNT receptor binds LRP5/6 and FZD receptors and initiates LRP phosphorylation and DSH-mediated Frizzled internalization. Then, the pGSK-3β/AXIN/APC destruction complex is dissociated. Phosphorylation of β-catenin is inhibited and β-catenin increases in the cytosol and then translocates to the nucleus. β-catenin binds the TCF-LEF transcription factors and induces the WNT-response gene transcription (CYCLIN D1, cMYC, PDK, MCT-1, AXIN2, fibronectin). DKK1 is activated by PPARγ and inhibits WNT. TGF-β1 binds the TGF-βR2 receptor, which recruits the TGF-βR1 receptor. This leads to the formation of a heterotetramer that phosphorylates SMAD. The SMAD complex then translocates to the nucleus and regulates the transcription of Smad target genes (CTGF, COL1A). PI3K-AKT pathway is a non-SMAD signaling and inactivates GSK-3β. PTEN inhibits PI3K-AKT and PPARγ inhibits AKT. PPARγ inhibits the β-catenin/TCF-LEF-induced activation of WNT target genes. TGF-β1 enhances the canonical WNT pathway through the inhibition of DKK1, itself an inhibitor of the canonical WNT signaling.
